UDP-N-acetylmuramate:L-alanine ligase (ADP-forming)
KEGG reaction R03193

[Equation]
ATP + UDP-N-acetylmuramate + L-Alanine <=> ADP + Orthophosphate + UDP-N-acetylmuramoyl-L-alanine

[Compounds]
  ATP (C00002, C10H16N5O13P3)
  ADP (C00008, C10H15N5O10P2)
  Orthophosphate (C00009, H3PO4)
  L-Alanine (C00041, C3H7NO2)
  UDP-N-acetylmuramate (C01050, C20H31N3O19P2)
  UDP-N-acetylmuramoyl-L-alanine (C01212, C23H36N4O20P2)

[Substrate-product pairs]
  ATP / ADP (RC00002)
  L-Alanine / UDP-N-acetylmuramoyl-L-alanine (RC00064)
  UDP-N-acetylmuramate / UDP-N-acetylmuramoyl-L-alanine (RC00141)

[Pathways]
  Peptidoglycan biosynthesis (map00550)
  Metabolic pathways (map01100)

[Enzymes]
  UDP-N-acetylmuramate---L-alanine ligase (EC 6.3.2.8)

[Orthologs]
  UDP-N-acetylmuramate--alanine ligase (murC, K01924): E. coli murC

[Cross-references]
  RHEA: 23375
